Reaction: poly-3-hydroxyoctanoate = H2O
Not balanced or not checked.
Compounds:
- poly-3-hydroxyoctanoate (MNXM36542; metacycM:Poly-3-hydroxyoctanoate), C24H42O7*, charge -1, SMILES [*]O[C@H](CCCCC)CC(=O)O[C@H](CCCCC)CC(=O)O[C@H](CCCCC)CC(=O)[O-]
- H2O (WATER; mnx:WATER), H2O, charge 0, SMILES [H]O[H]

The same reaction in each source database:
- ModelSEED: H2O = Poly-3-hydroxyoctanoate

Names: poly(3-hydroxyoctanoate) depolymerase; 3.1.1.76-RXN.c; PHO depolymerase, poly(3HO) depolymerase; poly(HA) depolymerase; poly(HAMCL) depolymerase; poly[(R)-3-hydroxyoctanoate] hydrolase; poly[(R)-hydroxyalkanoic acid] depolymerase; poly{oxycarbonyl[(R)-2-pentylethylene]} hydrolase
EC numbers: 3.1.1.76 (poly(3-hydroxyoctanoate) depolymerase)
Source identifiers: ModelSEED rxn17782
MetaNetX MNXR174237
